A drug

## Properties
Formula: C7H4NO3S. Na
Exact mass: 204.9810
Mol weight: 205.17

## Efficacy
Sweetening

The drug described above: Saccharin sodium
KEGG drug D08500
Also called: Hermesetas original (TN)

## Comment
Same as: C12284
Chemical structure group: DG01356
Product (DG01356): D02192<JP>

## Cross-references
CAS: 128-44-9
PubChem: 96025185
ChEBI: 32112
LigandBox: D08500
J-GLOBAL: J5.174H
